cytochrome b6-f complex subunit 4
KEGG ortholog K02637
Symbol: petD

[Pathways]
* Photosynthesis (map00195)
* Metabolic pathways (map01100)

[Modules]
* Cytochrome b6f complex (M00162)

[Functional classification]
* KEGG Orthology (KO) > Brite Hierarchies > Protein families: metabolism > Photosynthesis proteins
* Photosynthesis proteins > Photosystem and electron transport system > Cytochrome b6/f complex [OT]

[Genes in model organisms]
* Arabidopsis thaliana (thale cress): petD
* Oryza sativa japonica (Japanese rice): petD
* Synechocystis sp. PCC 6803: petD

[Cross-references]
* COG: COG1290
